Organism: Homo sapiens
Source: DisGeNet, disease

Members (5):
1. LMO1, LMO2, NOTCH1, PTPN2, STAT3

Category: Leukemia, T-Cell